Relations of Homo sapiens COASY in KEGG, through Pathway Commons
The pairs below are inferred automatically from reactions and complexes. Any citations are for those, not for the pair itself.

COASY catalyses a step that follows the step catalysed by ACAA1; ACOT12; ACOT4; AWAT2; CHAT; CPT1A; CPT1B; CPT1C; CPT2; DLAT; ELOVL6; GCAT; GNPAT; GNPNAT1; LPCAT3; LPGAT1; MBOAT1; MBOAT7; SOAT1; TAFAZZIN.
COASY catalyses a step that precedes the step catalysed by AACS [PMID 7061490, 10843999, 11923312, 11994049, 12623130, 14514684 and 2 more]; ACAA1 [PMID 6766863, 11330072, 11923312]; AWAT2; CPT1A [PMID 44, 3955080, 7551818, 7977144, 8214594, 8491807 and 30 more]; CPT1B [PMID 44, 3955080, 7551818, 7977144, 8214594, 8491807 and 30 more]; CPT1C [PMID 44, 3955080, 7551818, 7977144, 8214594, 8491807 and 29 more]; CPT2 [PMID 44, 1528846, 3955080, 7551818, 7977144, 8214594 and 30 more]; DLAT; ELOVL6; GCAT; SOAT1.